UMP biosynthesis via de novo pathway in Streptococcus agalactiae serotype Ia (strain ATCC 27591 / A909 / CDC SS700)

Class: Pyrimidine metabolism

Member: Putative dihydroorotate dehydrogenase A (fumarate), gene pyrD (SAK_0657), UniProt Q3K2G4, EC 1.3.98.1
  (S)-dihydroorotate + fumarate = orotate + succinate [RHEA:30059]
  Cofactors: FMN
  Location: Cytoplasm
  Function: Catalyzes the conversion of dihydroorotate to orotate with fumarate as the electron acceptor.

Sub-pathway: (S)-dihydroorotate from bicarbonate
Step 1 of 3: Carbamoyl phosphate synthase large chain, gene carB (SAK_1132), UniProt Q3K150, EC 6.3.4.16, 6.3.5.5
  hydrogencarbonate + L-glutamine + 2 ATP + H2O = carbamoyl phosphate + L-glutamate + 2 ADP + phosphate + 2 H(+) [RHEA:18633]
  hydrogencarbonate + NH4(+) + 2 ATP = carbamoyl phosphate + 2 ADP + phosphate + 2 H(+) [RHEA:18029]
  Cofactors: Mg(2+), Mn(2+)
  Evidence for the pathway: by sequence model
Step 2 of 3: Aspartate carbamoyltransferase catalytic subunit, gene pyrB (SAK_1134), UniProt Q3K148, EC 2.1.3.2
  carbamoyl phosphate + L-aspartate = N-carbamoyl-L-aspartate + phosphate + H(+) [RHEA:20013]
  Evidence for the pathway: by sequence model

Sub-pathway: UMP from orotate
Step 1 of 2: Orotate phosphoribosyltransferase, gene pyrE (SAK_1136), UniProt Q3K146, EC 2.4.2.10
  orotidine 5'-phosphate + diphosphate = orotate + 5-phospho-alpha-D-ribose 1-diphosphate [RHEA:10380]
  Cofactors: Mg(2+)
  Function: Catalyzes the transfer of a ribosyl phosphate group from 5-phosphoribose 1-diphosphate to orotate, leading to the formation of orotidine monophosphate (OMP).
  Evidence for the pathway: by sequence model
Step 2 of 2: Orotidine 5'-phosphate decarboxylase, gene pyrF (SAK_1137), UniProt Q3K145, EC 4.1.1.23
  orotidine 5'-phosphate + H(+) = UMP + CO2 [RHEA:11596]
  Evidence for the pathway: by sequence model
